2-Hydroxy-5-methyl-cis,cis-muconic semialdehyde
KEGG compound C06760
Also called: (2E,4Z)-2-Hydroxy-5-methyl-6-oxohexa-2,4-dienoate

## Properties
Formula: C7H8O4
Exact mass: 156.0423
Mol weight: 156.14

## Reactions
4-Methylcatechol + Oxygen <=> 2-Hydroxy-5-methyl-cis,cis-muconic semialdehyde (R05295, EC 1.13.11.2)
2-Hydroxy-5-methyl-cis,cis-muconic semialdehyde + H2O <=> Formate + (4E)-2-Oxohexenoic acid (R05296, EC 3.7.1.9)
2-Hydroxy-5-methyl-cis,cis-muconic semialdehyde + NAD+ + H2O <=> 2-Hydroxy-5-methyl-cis,cis-muconate + NADH + H+ (R05353, EC 1.2.1.85)
2-Hydroxy-5-methyl-cis,cis-muconic semialdehyde + H2O <=> Formate + 2-Hydroxy-cis-hex-2,4-dienoate (R05865, EC 3.7.1.9)

## Pathways
Xylene degradation (map00622)
Metabolic pathways (map01100)
Microbial metabolism in diverse environments (map01120)
Degradation of aromatic compounds (map01220)

## Modules
Catechol meta-cleavage, catechol => acetyl-CoA / 4-methylcatechol => propanoyl-CoA (M00569)

## Cross-references
PubChem: 8980
ChEBI: 28027
J-GLOBAL: J2.764.055I
